Deleted entry
EC 1.1.1.70
Class: Oxidoreductases > Acting on the CH-OH group of donors > With NAD+ or NADP+ as acceptor

Comment:
  Deleted entry: D-glucuronolactone dehydrogenase. Now included with EC 1.2.1.3 aldehyde dehydrogenase (NAD+)

History:
  EC 1.1.1.70 created 1965, deleted 1978
